Methyl Methanesulfonate
Cricetulus griseus, Comparative Toxicogenomics Database, MeSH D008741

Methyl Methanesulfonate results in increased phosphorylation of protein:
- H2AX (PMID 24743697)

Methyl Methanesulfonate results in increased mutagenesis of gene:
- HPRT1 (PMID 2687635)

Methyl Methanesulfonate results in increased expression of protein:
- RAD51 (PMID 24743697)

Interactions in context:
- XRCC1 mutant form results in increased susceptibility to Methyl Methanesulfonate (PMID 26208482)

Effects on cell and tissue processes:
- Methyl Methanesulfonate results in increased cellular response to DNA damage stimulus, in Lung, Fibroblasts, Cell Line (PMID 24594277, 27497765)
- usnic acid inhibits the reaction [Methyl Methanesulfonate results in increased cellular response to DNA damage stimulus], in Lung, Fibroblasts, Cell Line (PMID 27497765)
- Methyl Methanesulfonate results in increased programmed DNA elimination by chromosome breakage, in Lung, Cell Line (PMID 30439388)
